Organism: Burkholderia mallei (strain NCTC 10229)

Member: Phosphomethylpyrimidine synthase, gene thiC (BMA10229_A0670), UniProt A2S3Z6, EC 4.1.99.17
  5-amino-1-(5-phospho-beta-D-ribosyl)imidazole + S-adenosyl-L-methionine = 4-amino-2-methyl-5-(phosphooxymethyl)pyrimidine + CO + 5'-deoxyadenosine + formate + L-methionine + 3 H(+) [RHEA:24840]
  Cofactors: [4Fe-4S] cluster
  Function: Catalyzes the synthesis of the hydroxymethylpyrimidine phosphate (HMP-P) moiety of thiamine from aminoimidazole ribotide (AIR) in a radical S-adenosyl-L-methionine (SAM)-dependent reaction.
  Evidence for the pathway: by sequence model

Pathway: thiamine diphosphate biosynthesis (cofactor biosynthesis) in Burkholderia mallei (strain NCTC 10229).
